Ixotatug (USAN/INN)
KEGG drug D13271

[Properties]
* Formula: C6444H9918N1718O2006S44
* Exact mass: 144873.4597
* Mol weight: 144962.95
* Type: Peptide Monoclonal antibody
* Sequence: (Heavy chain) EVQLLESGGG LVQPGGSMRL SCAASGFTFS NYWMNWVRQA PGKGLEWVAQ IRLKSDNYAT HYADSVKGRF TISRDDSKNT VYLQMNSLRA EDTGVYYCND GPPSGSWGQG TLLTVSSAST KGPSVFPLAP SSKSTSGGTA ALGCLVKDYF PEPVTVSWNS GALTSGVHTF PAVLQSSGLY SLSSVVTVPS SSLGTQTYIC NVNHKPSNTK VDKKVEPKSC DKTHTCPPCP APELLGGPSV FLFPPKPKDT LMISRTPEVT CVVVDVSHED PEVKFNWYVD GVEVHNAKTK PREEQYNSTY RVVSVLTVLH QDWLNGKEYK CKVSNKALPA PIEKTISKAK GQPREPQVYT LPPSRDELTK NQVSLTCLVK GFYPSDIAVE WESNGQPENN YKTTPPVLDS DGSFFLYSKL TVDKSRWQQG NVFSCSVMHE ALHNHYTQKS LSLSPGK (Light chain) DIQMTQSPSS LSASVGDRVT ITCRISENIY SYLAWYQQKP GKAPKLLVYN AKILVEGVPS RFSGSGSGTD FTLTISSLQP EDFGTYYCQH HYTVPWTFGQ GTKLEIKRTV AAPSVFIFPP SDEQLKSGTA SVVCLLNNFY PREAKVQWKV DNALQSGNSQ ESVTEQDSKD STYSLSSTLT LSKADYEKHK VYACEVTHQG LSSPVTKSFN RGEC (Disulfide bridge: H22-H98, H144-H200, H220-L214, H226-H'226, H229-H'229, H261-H321, H367-H425, H'22-H'98, H'144-H'200, H'220-L'214, H'261-H'321, H'367-H'425, L23-L88, L134-L194, L'23-L'88, L'134-L'194)

[Efficacy]
* Antineoplastic, Anti-claudin 6 antibody

[Targets]
* CLDN6

[Pathways of the targets]
* Cell adhesion molecule (CAM) interaction (hsa04514)
* Tight junction (hsa04530)
* Leukocyte transendothelial migration (hsa04670)

[Cross-references]
* CAS: 3018936-99-4
* PubChem: 527701174
